# DGAT1
Type: protein
Organism: Homo sapiens
Identifier: O75907
Protein name: Diacylglycerol O-acyltransferase 1

Curated causal relations that act on it:
- 959122-11-3 (chemical) down-regulates DGAT1 by chemical inhibition.
  Evidence (Other; Homo sapiens; Selleck)